N-(2-(1,1'-bicyclopropyl)-2-ylphenyl)-3-(difluoromethyl)-1-methyl-1H-pyrazole-4-carboxamide
Rattus norvegicus, Comparative Toxicogenomics Database, MeSH C583365

N-(2-(1,1'-bicyclopropyl)-2-ylphenyl)-3-(difluoromethyl)-1-methyl-1H-pyrazole-4-carboxamide results in increased activity of protein:
- Nr1i2, Nr1i3 (PMID 29244179)

Effects on cell and tissue processes:
- N-(2-(1,1'-bicyclopropyl)-2-ylphenyl)-3-(difluoromethyl)-1-methyl-1H-pyrazole-4-carboxamide results in increased positive regulation of cell population proliferation, in Liver, Hepatocytes (PMID 29244179)
